Organism: Escherichia coli str. K-12 substr. MG1655
Source: RegPrecise 3
Regulator type: Transcription factor
Regulation mode: repressor
Size: 25 genes in 10 operons
Method: comparative genomics reconstruction; positions are relative to the first gene's start codon

Regulated operons:
Operon hmp
  Site: GATGCATTTGAGATACATC at -47 (score 5.7)
  hmp (b2552): Flavohemoprotein (Hemoglobin-like protein) (Flavohemoglobin) (Nitric oxide dioxygenase) (EC 1.14.12.17)
Operon hcp-hcr
  Site: CATGTATATTAAATATAAC at -35 (score 5.7)
  hcp (b0873): Hydroxylamine reductase (EC 1.7.-.-)
  hcr (b0872): NADH oxidoreductase hcr (EC 1.-.-.-)
Operon tehA-tehB
  Site: AATGCATTTCAAATATACT at -47 (score 5.4)
  tehA (b1429): Tellurite resistance protein TehA
  tehB (b1430): Tellurite resistance protein TehB
Operon dnrN
  Site: GATGCATTTAAAATACATC at -47 (score 6.4)
  dnrN (b4209): Nitric oxide-dependent regulator DnrN or NorA
Operon nrfA-nrfB-nrfC-nrfD-nrfE-nrfF-nrfG
  Sites: GTGGTATTTTACATGCACT at -165 (score 4.3); CATGCACTTACAATTGATT at -154 (score 3.7)
  nrfA (b4070): Nitrite reductase, cytochrome c(552)
  nrfB (b4071): Cytochrome c-type protein NrfB precursor
  nrfC (b4072): Nitrite reductase, Fe-S center subunit
  nrfD (b4073): Nitrite reductase, NrfD component
  nrfE (b4074): Nitrite reductase, cytochrome c-type heme lyase subunit nrfE
  nrfF (b4075): Nitrite reductase, cytochrome c-type heme lyase subunit nrfF
  nrfG (b4076): Nitrite reductase, cytochrome c-type heme lyase subunit nrfG
Operon ygbA
  Site: GATGTAATATAAATACATC at -38 (score 5.1)
  ygbA (b2732): hypothetical protein involved in nitrosative stress
Operon yeaR-yoaG
  Site: ATGGTATTTAAAATGCAAA at -87 (score 4.5)
  yeaR (b1797): uncharacterized protein/domain, possibly involved in tellurite resistance
  yoaG (b1796): uncharacterized protein/domain, possibly involved in tellurite resistance
Operon grxD
  Site: CGAATATTTGAAATGCAAC at -135 (score 4.4)
  grxD (b1654): Probable monothiol glutaredoxin ydhD
Operon ydhO-sodB
  Site: GTTGCATTTCAAATATTCG at -217 (score 4.8)
  ydhO (b1655): putative exported protein
  sodB (b1656): Superoxide dismutase [Fe] (EC 1.15.1.1)
Operon sufA-sufB-sufC-sufD-sufS-sufE
  Site: TAGTCATTTTCAATACAAC at -248 (score 4.1)
  sufA (b1684): Iron binding protein SufA for iron-sulfur cluster assembly
  sufB (b1683): Iron-sulfur cluster assembly protein SufB
  sufC (b1682): Iron-sulfur cluster assembly ATPase protein SufC
  sufD (b1681): Iron-sulfur cluster assembly protein SufD
  sufS (b1680): Cysteine desulfurase (EC 2.8.1.7), SufS subfamily
  sufE (b1679): Sulfur acceptor protein SufE for iron-sulfur cluster assembly

Regulon: NsrR regulon
Biological process: Nitrosative stress response
Effector: Nitric oxide
Regulator family: Rrf2
Regulator locus tag: b4178
Regulog: NsrR - Enterobacteriales
